3,4-dihydroxy-2-butanone-4-phosphate synthase
Rhea reaction RHEA:18457

Enzyme classification: EC 4.1.99.12, 3,4-dihydroxy-2-butanone-4-phosphate synthase
Equation: D-ribulose 5-phosphate = (2S)-2-hydroxy-3-oxobutyl phosphate + formate + H(+)
Left side:
- D-ribulose 5-phosphate [D-ribulose 5-phosphate(2−)]: CHEBI:58121; formula C5H9O8P, charge -2; SMILES O=C(CO)[C@H](O)[C@H](O)COP(=O)([O-])[O-]
Right side:
- (2S)-2-hydroxy-3-oxobutyl phosphate [(2S)-2-hydroxy-3-oxobutyl phosphate(2−)]: CHEBI:58830; formula C4H7O6P, charge -2; SMILES CC(=O)[C@@H](O)COP(=O)([O-])[O-]
- formate: CHEBI:15740; formula CHO2, charge -1; SMILES O=C[O-]
- H(+) [hydron]: CHEBI:15378; formula H, charge 1; SMILES [H+]
Reaction SMILES (left to right): O=C(CO)[C@H](O)[C@H](O)COP(=O)([O-])[O-]>>CC(=O)[C@@H](O)COP(=O)([O-])[O-].[H]C(=O)[O-].[H+]
Status: approved, chemically balanced.
Gene Ontology function: GO:0008686 3,4-dihydroxy-2-butanone-4-phosphate synthase activity
Cross-references: EcoCyc DIOHBUTANONEPSYN-RXN; MetaCyc DIOHBUTANONEPSYN-RXN; KEGG R07281

Enzymes curated in Swiss-Prot (246 proteins, 244 organisms):
- Arabidopsis thaliana (Mouse-ear cress): RIBA1, Bifunctional riboflavin biosynthesis protein RIBA 1, chloroplastic (P47924; experimental; PMID:23203051); RIBA2, Monofunctional riboflavin biosynthesis protein RIBA 2, chloroplastic (Q6NLQ7; experimental; PMID:23203051)
- Candida albicans (strain SC5314 / ATCC MYA-2876) (Yeast): RIB3, 3,4-dihydroxy-2-butanone 4-phosphate synthase (Q5A3V6; physiological direction left-to-right; experimental; PMID:15328619)
- Escherichia coli (strain K12): ribB, 3,4-dihydroxy-2-butanone 4-phosphate synthase (P0A7J0; physiological direction left-to-right; experimental; PMID:1597419)
- Methanocaldococcus jannaschii (strain ATCC 43067 / DSM 2661 / JAL-1 / JCM 10045 / NBRC 100440) (Methanococcus jannaschii): ribB, 3,4-dihydroxy-2-butanone 4-phosphate synthase (Q60364; physiological direction left-to-right; experimental; PMID:12200440)
- Pyricularia oryzae (strain 70-15 / ATCC MYA-4617 / FGSC 8958) (Rice blast fungus) (Magnaporthe oryzae): RIB3, 3,4-dihydroxy-2-butanone 4-phosphate synthase (Q8TG90; physiological direction left-to-right; experimental; PMID:11053863)
- Actinobacillus pleuropneumoniae (Haemophilus pleuropneumoniae): ribBA, Riboflavin biosynthesis protein RibBA (P50855; by sequence model)
- Actinobacillus pleuropneumoniae serotype 3 (strain JL03): ribBA, Riboflavin biosynthesis protein RibBA (B0BTN8; by sequence model)
- Actinobacillus pleuropneumoniae serotype 5b (strain L20): ribBA, Riboflavin biosynthesis protein RibBA (A3MZA2; by sequence model)
- Actinobacillus pleuropneumoniae serotype 7 (strain AP76): ribBA, Riboflavin biosynthesis protein RibBA (B3H0P8; by sequence model)
- Aeromonas hydrophila subsp. hydrophila (strain ATCC 7966 / DSM 30187 / BCRC 13018 / CCUG 14551 / JCM 1027 / KCTC 2358 / NCIMB 9240 / NCTC 8049): ribB, 3,4-dihydroxy-2-butanone 4-phosphate synthase (A0KHV1; by sequence model)
- Aeromonas salmonicida (strain A449): ribB, 3,4-dihydroxy-2-butanone 4-phosphate synthase (A4SKH7; by sequence model)
- Agrobacterium fabrum (strain C58 / ATCC 33970) (Agrobacterium tumefaciens (strain C58)): ribB, 3,4-dihydroxy-2-butanone 4-phosphate synthase (Q8UE66; by sequence model)
- Aliivibrio fischeri (Vibrio fischeri): ribB, 3,4-dihydroxy-2-butanone 4-phosphate synthase (Q9L6K8; by sequence model)
- Aquifex aeolicus (strain VF5): ribBA, Riboflavin biosynthesis protein RibBA (O66679; by sequence model)
- Archaeoglobus fulgidus (strain ATCC 49558 / DSM 4304 / JCM 9628 / NBRC 100126 / VC-16): ribB, 3,4-dihydroxy-2-butanone 4-phosphate synthase (O28173; by sequence model)
- Bacillus amyloliquefaciens (Bacillus velezensis): ribBA, Riboflavin biosynthesis protein RibBA (P51695; by sequence model)
- Bacillus anthracis: ribBA, Riboflavin biosynthesis protein RibBA (Q81MB6; by sequence model)
- Bacillus anthracis (strain A0248): ribBA, Riboflavin biosynthesis protein RibBA (C3P7P7; by sequence model)
- Bacillus anthracis (strain CDC 684 / NRRL 3495): ribBA, Riboflavin biosynthesis protein RibBA (C3LIX7; by sequence model)
- Bacillus cereus (strain 03BB102): ribBA, Riboflavin biosynthesis protein RibBA (C1EQY5; by sequence model)
- Bacillus cereus (strain AH187): ribBA, Riboflavin biosynthesis protein RibBA (B7HNM8; by sequence model)
- Bacillus cereus (strain AH820): ribBA, Riboflavin biosynthesis protein RibBA (B7JLW6; by sequence model)
- Bacillus cereus (strain ATCC 10987 / NRS 248): ribBA, Riboflavin biosynthesis protein RibBA (Q731I5; by sequence model)
- Bacillus cereus (strain ATCC 14579 / DSM 31 / CCUG 7414 / JCM 2152 / NBRC 15305 / NCIMB 9373 / NCTC 2599 / NRRL B-3711): ribBA, Riboflavin biosynthesis protein RibBA (Q818X6; by sequence model)
- Bacillus cereus (strain B4264): ribBA, Riboflavin biosynthesis protein RibBA (B7HAY4; by sequence model)
- Bacillus cereus (strain G9842): ribBA, Riboflavin biosynthesis protein RibBA (B7IWM5; by sequence model)
- Bacillus cereus (strain Q1): ribBA, Riboflavin biosynthesis protein RibBA (B9IWX4; by sequence model)
- Bacillus cereus (strain ZK / E33L): ribBA, Riboflavin biosynthesis protein RibBA (Q635H0; by sequence model)
- Bacillus cytotoxicus (strain DSM 22905 / CIP 110041 / 391-98 / NVH 391-98): ribBA, Riboflavin biosynthesis protein RibBA (A7GSD5; by sequence model)
- Bacillus mycoides (strain KBAB4) (Bacillus weihenstephanensis): ribBA, Riboflavin biosynthesis protein RibBA (A9VG50; by sequence model)
- Bacillus subtilis (strain 168): ribBA, Riboflavin biosynthesis protein RibBA (P17620; by sequence model)
- Bacillus thuringiensis (strain Al Hakam): ribBA, Riboflavin biosynthesis protein RibBA (A0RIB3; by sequence model)
- Bacillus thuringiensis subsp. konkukian (strain 97-27): ribBA, Riboflavin biosynthesis protein RibBA (Q6HE54; by sequence model)
- Bacillus velezensis (strain DSM 23117 / BGSC 10A6 / LMG 26770 / FZB42) (Bacillus amyloliquefaciens subsp. plantarum): ribBA, Riboflavin biosynthesis protein RibBA (A7Z675; by sequence model)
- Bacteroides fragilis (strain ATCC 25285 / DSM 2151 / CCUG 4856 / JCM 11019 / LMG 10263 / NCTC 9343 / Onslow / VPI 2553 / EN-2): ribBA, Riboflavin biosynthesis protein RibBA (Q5LHT1; by sequence model)
- Bacteroides fragilis (strain YCH46): ribBA, Riboflavin biosynthesis protein RibBA (Q64YT3; by sequence model)
- Bacteroides thetaiotaomicron (strain ATCC 29148 / DSM 2079 / JCM 5827 / CCUG 10774 / NCTC 10582 / VPI-5482 / E50): ribBA, Riboflavin biosynthesis protein RibBA (Q8A528; by sequence model)
- Baumannia cicadellinicola subsp. Homalodisca coagulata: ribB, 3,4-dihydroxy-2-butanone 4-phosphate synthase (Q1LSL6; by sequence model)
- Blochmanniella floridana: ribB, 3,4-dihydroxy-2-butanone 4-phosphate synthase (Q7VQQ4; by sequence model)
- Bordetella bronchiseptica (strain ATCC BAA-588 / NCTC 13252 / RB50) (Alcaligenes bronchisepticus): ribB, 3,4-dihydroxy-2-butanone 4-phosphate synthase (Q7WDL7; by sequence model)
- Bordetella parapertussis (strain 12822 / ATCC BAA-587 / NCTC 13253): ribB, 3,4-dihydroxy-2-butanone 4-phosphate synthase (Q7W2M1; by sequence model)
- Bordetella pertussis (strain Tohama I / ATCC BAA-589 / NCTC 13251): ribB, 3,4-dihydroxy-2-butanone 4-phosphate synthase (Q7VSF4; by sequence model)
- Brevibacillus brevis (strain 47 / JCM 6285 / NBRC 100599): ribBA, Riboflavin biosynthesis protein RibBA (C0ZKW2; by sequence model)
- Buchnera aphidicola subsp. Acyrthosiphon pisum (strain 5A): ribB, 3,4-dihydroxy-2-butanone 4-phosphate synthase (B8D8L7; by sequence model)
- Buchnera aphidicola subsp. Acyrthosiphon pisum (strain APS) (Acyrthosiphon pisum symbiotic bacterium): ribB, 3,4-dihydroxy-2-butanone 4-phosphate synthase (P57167; by sequence model)
- Buchnera aphidicola subsp. Acyrthosiphon pisum (strain Tuc7): ribB, 3,4-dihydroxy-2-butanone 4-phosphate synthase (B8D6X1; by sequence model)
- Buchnera aphidicola subsp. Baizongia pistaciae (strain Bp): ribB, 3,4-dihydroxy-2-butanone 4-phosphate synthase (P59556; by sequence model)
- Buchnera aphidicola subsp. Schizaphis graminum (strain Sg): ribB, 3,4-dihydroxy-2-butanone 4-phosphate synthase (Q8KA55; by sequence model)
- Campylobacter jejuni subsp. jejuni serotype O:2 (strain ATCC 700819 / NCTC 11168): ribB, 3,4-dihydroxy-2-butanone 4-phosphate synthase (Q9PHU4)
- Chlamydia muridarum (strain MoPn / Nigg): ribBA, Riboflavin biosynthesis protein RibBA (Q9PLJ5; by sequence model)
- Chlamydia pneumoniae (Chlamydophila pneumoniae): ribBA, Riboflavin biosynthesis protein RibBA (Q9Z734; by sequence model)
- Chlamydia trachomatis serovar D (strain ATCC VR-885 / DSM 19411 / UW-3/Cx): ribBA, Riboflavin biosynthesis protein RibBA (O84736; by sequence model)
- Chlorobium limicola (strain DSM 245 / NBRC 103803 / 6330): ribB, 3,4-dihydroxy-2-butanone 4-phosphate synthase (B3EEP4; by sequence model)
- Chlorobium luteolum (strain DSM 273 / BCRC 81028 / 2530) (Pelodictyon luteolum): ribBA, Riboflavin biosynthesis protein RibBA (Q3B2I6; by sequence model)
- Chlorobium phaeovibrioides (strain DSM 265 / 1930) (Prosthecochloris vibrioformis (strain DSM 265)): ribBA, Riboflavin biosynthesis protein RibBA (A4SFY4; by sequence model)
- Chloroherpeton thalassium (strain ATCC 35110 / GB-78): ribB, 3,4-dihydroxy-2-butanone 4-phosphate synthase (B3QWA4; by sequence model)
- Chromobacterium violaceum (strain ATCC 12472 / DSM 30191 / JCM 1249 / CCUG 213 / NBRC 12614 / NCIMB 9131 / NCTC 9757 / MK): ribB, 3,4-dihydroxy-2-butanone 4-phosphate synthase (Q7NQC4; by sequence model)
- Citrobacter koseri (strain ATCC BAA-895 / CDC 4225-83 / SGSC4696): ribB, 3,4-dihydroxy-2-butanone 4-phosphate synthase (A8APS7; by sequence model)
- Clostridium botulinum (strain ATCC 19397 / Type A): ribB, 3,4-dihydroxy-2-butanone 4-phosphate synthase (A7FXH7; by sequence model)
- Clostridium botulinum (strain Hall / ATCC 3502 / NCTC 13319 / Type A): ribB, 3,4-dihydroxy-2-butanone 4-phosphate synthase (A5I603; by sequence model)
- Clostridium botulinum (strain Langeland / NCTC 10281 / Type F): ribB, 3,4-dihydroxy-2-butanone 4-phosphate synthase (A7GHE0; by sequence model)
- Clostridium novyi (strain NT): ribBA, Riboflavin biosynthesis protein RibBA (A0Q3H7; by sequence model)
- Corynebacterium ammoniagenes (Brevibacterium ammoniagenes): ribBA, Riboflavin biosynthesis protein RibBA (O24752; by sequence model)
- Corynebacterium glutamicum (strain ATCC 13032 / DSM 20300 / JCM 1318 / BCRC 11384 / CCUG 27702 / LMG 3730 / NBRC 12168 / NCIMB 10025 / NRRL B-2784 / 534): ribBA, Riboflavin biosynthesis protein RibBA (Q8NQ52; by sequence model)
- Corynebacterium glutamicum (strain R): ribBA, Riboflavin biosynthesis protein RibBA (A4QEG9; by sequence model)
- Cronobacter sakazakii (strain ATCC BAA-894) (Enterobacter sakazakii): ribB, 3,4-dihydroxy-2-butanone 4-phosphate synthase (A7MP95; by sequence model)
- Cupriavidus pinatubonensis (strain JMP 134 / LMG 1197) (Cupriavidus necator (strain JMP 134)): ribB, 3,4-dihydroxy-2-butanone 4-phosphate synthase (Q46TZ9; by sequence model)
- Cytophaga hutchinsonii (strain ATCC 33406 / DSM 1761 / CIP 103989 / NBRC 15051 / NCIMB 9469 / D465): ribBA, Riboflavin biosynthesis protein RibBA (Q11WK6; by sequence model)
- Desulfatibacillum aliphaticivorans: ribB, 3,4-dihydroxy-2-butanone 4-phosphate synthase (B8FLF4; by sequence model)
- Desulforamulus reducens (strain ATCC BAA-1160 / DSM 100696 / MI-1) (Desulfotomaculum reducens): ribB, 3,4-dihydroxy-2-butanone 4-phosphate synthase (A4J2L3; by sequence model)
- Desulforapulum autotrophicum (strain ATCC 43914 / DSM 3382 / VKM B-1955 / HRM2) (Desulfobacterium autotrophicum): ribB, 3,4-dihydroxy-2-butanone 4-phosphate synthase (C0QJB0; by sequence model)
- Desulfotalea psychrophila (strain LSv54 / DSM 12343): ribB, 3,4-dihydroxy-2-butanone 4-phosphate synthase (Q6AQE3; by sequence model)
- Desulfovibrio desulfuricans (strain ATCC 27774 / DSM 6949 / MB): ribB, 3,4-dihydroxy-2-butanone 4-phosphate synthase (B8J4Q5; by sequence model)
- Edwardsiella ictaluri (strain 93-146): ribB, 3,4-dihydroxy-2-butanone 4-phosphate synthase (C5BHH8; by sequence model)
- Endomicrobium trichonymphae: ribBA, Riboflavin biosynthesis protein RibBA (B1H0I0; by sequence model)
- Enterobacter sp. (strain 638): ribB, 3,4-dihydroxy-2-butanone 4-phosphate synthase (A4WEI2; by sequence model)
- Erwinia tasmaniensis (strain DSM 17950 / CFBP 7177 / CIP 109463 / NCPPB 4357 / Et1/99): ribB, 3,4-dihydroxy-2-butanone 4-phosphate synthase (B2VGK1; by sequence model)
- Escherichia coli (strain 55989 / EAEC): ribB, 3,4-dihydroxy-2-butanone 4-phosphate synthase (B7LGI1; by sequence model)
- Escherichia coli (strain ATCC 8739 / DSM 1576 / NBRC 3972 / NCIMB 8545 / WDCM 00012 / Crooks): ribB, 3,4-dihydroxy-2-butanone 4-phosphate synthase (B1ISB5; by sequence model)
- Escherichia coli (strain K12 / DH10B): ribB, 3,4-dihydroxy-2-butanone 4-phosphate synthase (B1XG46; by sequence model)
- Escherichia coli (strain K12 / MC4100 / BW2952): ribB, 3,4-dihydroxy-2-butanone 4-phosphate synthase (C4ZQV9; by sequence model)
- Escherichia coli (strain SE11): ribB, 3,4-dihydroxy-2-butanone 4-phosphate synthase (B6I413; by sequence model)
- Escherichia coli (strain SMS-3-5 / SECEC): ribB, 3,4-dihydroxy-2-butanone 4-phosphate synthase (B1LF38; by sequence model)
- Escherichia coli (strain UTI89 / UPEC): ribB, 3,4-dihydroxy-2-butanone 4-phosphate synthase (Q1R6T4; by sequence model)
- Escherichia coli O127:H6 (strain E2348/69 / EPEC): ribB, 3,4-dihydroxy-2-butanone 4-phosphate synthase (B7UIV5; by sequence model)
- Escherichia coli O139:H28 (strain E24377A / ETEC): ribB, 3,4-dihydroxy-2-butanone 4-phosphate synthase (A7ZRS4; by sequence model)
- Escherichia coli O157:H7: ribB, 3,4-dihydroxy-2-butanone 4-phosphate synthase (P0A7J1; by sequence model)
- Escherichia coli O157:H7 (strain EC4115 / EHEC): ribB, 3,4-dihydroxy-2-butanone 4-phosphate synthase (B5YR87; by sequence model)
- Escherichia coli O17:K52:H18 (strain UMN026 / ExPEC): ribB, 3,4-dihydroxy-2-butanone 4-phosphate synthase (B7ND35; by sequence model)
- Escherichia coli O1:K1 / APEC: ribB, 3,4-dihydroxy-2-butanone 4-phosphate synthase (A1AFX0; by sequence model)
- Escherichia coli O45:K1 (strain S88 / ExPEC): ribB, 3,4-dihydroxy-2-butanone 4-phosphate synthase (B7MAC3; by sequence model)
- Escherichia coli O6:H1 (strain CFT073 / ATCC 700928 / UPEC): ribB, 3,4-dihydroxy-2-butanone 4-phosphate synthase (Q8FDH9; by sequence model)
- Escherichia coli O6:K15:H31 (strain 536 / UPEC): ribB, 3,4-dihydroxy-2-butanone 4-phosphate synthase (Q0TD60; by sequence model)
- Escherichia coli O7:K1 (strain IAI39 / ExPEC): ribB, 3,4-dihydroxy-2-butanone 4-phosphate synthase (B7NJQ5; by sequence model)
- Escherichia coli O8 (strain IAI1): ribB, 3,4-dihydroxy-2-butanone 4-phosphate synthase (B7LZJ1; by sequence model)
- Escherichia coli O81 (strain ED1a): ribB, 3,4-dihydroxy-2-butanone 4-phosphate synthase (B7N0J6; by sequence model)
- Escherichia coli O9:H4 (strain HS): ribB, 3,4-dihydroxy-2-butanone 4-phosphate synthase (A8A4J8; by sequence model)
- Escherichia fergusonii (strain ATCC 35469 / DSM 13698 / CCUG 18766 / IAM 14443 / JCM 21226 / LMG 7866 / NBRC 102419 / NCTC 12128 / CDC 0568-73): ribB, 3,4-dihydroxy-2-butanone 4-phosphate synthase (B7LQC3; by sequence model)
- Geobacillus sp. (strain WCH70): ribBA, Riboflavin biosynthesis protein RibBA (C5D3N0; by sequence model)
- Haemophilus influenzae (strain 86-028NP): ribB, 3,4-dihydroxy-2-butanone 4-phosphate synthase (Q4QMD5; by sequence model)
- Haemophilus influenzae (strain ATCC 51907 / DSM 11121 / KW20 / Rd): ribB, 3,4-dihydroxy-2-butanone 4-phosphate synthase (P44866; by sequence model)
- Haemophilus influenzae (strain PittEE): ribB, 3,4-dihydroxy-2-butanone 4-phosphate synthase (A5UDW2; by sequence model)
- Haemophilus influenzae (strain PittGG): ribB, 3,4-dihydroxy-2-butanone 4-phosphate synthase (A5UHR8; by sequence model)
- Hamiltonella defensa subsp. Acyrthosiphon pisum (strain 5AT): ribB, 3,4-dihydroxy-2-butanone 4-phosphate synthase (C4K8P2; by sequence model)
- Helicobacter hepaticus (strain ATCC 51449 / 3B1): ribB, 3,4-dihydroxy-2-butanone 4-phosphate synthase (Q7VJN5)
- Helicobacter pylori (strain ATCC 700392 / 26695) (Campylobacter pylori): ribB, 3,4-dihydroxy-2-butanone 4-phosphate synthase (O25484)
- Helicobacter pylori (strain J99 / ATCC 700824) (Campylobacter pylori J99): ribB, 3,4-dihydroxy-2-butanone 4-phosphate synthase (Q9ZL40)
- Histophilus somni (strain 129Pt) (Haemophilus somnus): ribB, 3,4-dihydroxy-2-butanone 4-phosphate synthase (Q0I132; by sequence model)
- Histophilus somni (strain 2336) (Haemophilus somnus): ribB, 3,4-dihydroxy-2-butanone 4-phosphate synthase (B0UX44; by sequence model)
- Klebsiella pneumoniae subsp. pneumoniae (strain ATCC 700721 / MGH 78578): ribB, 3,4-dihydroxy-2-butanone 4-phosphate synthase (A6TE29; by sequence model)
- Klebsiella variicola (strain 342) (Klebsiella pneumoniae): ribB, 3,4-dihydroxy-2-butanone 4-phosphate synthase (B5XU43; by sequence model)
- Mannheimia succiniciproducens (strain KCTC 0769BP / MBEL55E): ribB, 3,4-dihydroxy-2-butanone 4-phosphate synthase (Q65W81; by sequence model)
- Maridesulfovibrio salexigens (strain ATCC 14822 / DSM 2638 / NCIMB 8403 / VKM B-1763) (Desulfovibrio salexigens): ribB, 3,4-dihydroxy-2-butanone 4-phosphate synthase (C6BVV4; by sequence model)
- Methanocorpusculum labreanum (strain ATCC 43576 / DSM 4855 / Z): ribB, 3,4-dihydroxy-2-butanone 4-phosphate synthase (A2SQG6; by sequence model)
- Methanosarcina acetivorans (strain ATCC 35395 / DSM 2834 / JCM 12185 / C2A): ribB, 3,4-dihydroxy-2-butanone 4-phosphate synthase (Q8TT89; by sequence model)
- Methanosarcina mazei (strain ATCC BAA-159 / DSM 3647 / Goe1 / Go1 / JCM 11833 / OCM 88) (Methanosarcina frisia): ribB, 3,4-dihydroxy-2-butanone 4-phosphate synthase (Q8PW86; by sequence model)
- Methanothermobacter thermautotrophicus (strain ATCC 29096 / DSM 1053 / JCM 10044 / NBRC 100330 / Delta H) (Methanobacterium thermoautotrophicum): ribB, 3,4-dihydroxy-2-butanone 4-phosphate synthase (O27543; by sequence model)
- Mycobacterium avium (strain 104): ribBA, Riboflavin biosynthesis protein RibBA (A0QI09; by sequence model)
- Mycobacterium bovis (strain ATCC BAA-935 / AF2122/97): ribBA, Riboflavin biosynthesis protein RibBA (P0A5V1; by sequence model)
- Mycobacterium bovis (strain BCG / Pasteur 1173P2): ribBA, Riboflavin biosynthesis protein RibBA (A1KIK4; by sequence model)
- Mycobacterium bovis (strain BCG / Tokyo 172 / ATCC 35737 / TMC 1019): ribBA, Riboflavin biosynthesis protein RibBA (C1AN60; by sequence model)
- Mycobacterium marinum (strain ATCC BAA-535 / M): ribBA, Riboflavin biosynthesis protein RibBA (B2HP67; by sequence model)
- Mycobacterium tuberculosis (strain ATCC 25177 / H37Ra): ribBA, Riboflavin biosynthesis protein RibBA (A5U2B7; by sequence model)
- Mycobacterium tuberculosis (strain ATCC 25618 / H37Rv): ribBA, Riboflavin biosynthesis protein RibBA (P9WHF1; by sequence model)
- Mycobacterium tuberculosis (strain CDC 1551 / Oshkosh): ribBA, Riboflavin biosynthesis protein RibBA (P9WHF0; by sequence model)
- Mycobacterium ulcerans (strain Agy99): ribBA, Riboflavin biosynthesis protein RibBA (A0PPL6; by sequence model)
- Mycobacteroides abscessus (strain ATCC 19977 / DSM 44196 / CCUG 20993 / CIP 104536 / JCM 13569 / NCTC 13031 / TMC 1543 / L948) (Mycobacterium abscessus): ribBA, Riboflavin biosynthesis protein RibBA (B1MCA4; by sequence model)
- Mycolicibacterium gilvum (strain PYR-GCK) (Mycobacterium gilvum (strain PYR-GCK)): ribBA, Riboflavin biosynthesis protein RibBA (A4TC13; by sequence model)
- Mycolicibacterium paratuberculosis (strain ATCC BAA-968 / K-10) (Mycobacterium paratuberculosis): ribBA, Riboflavin biosynthesis protein RibBA (Q741F1; by sequence model)
- Mycolicibacterium vanbaalenii (strain DSM 7251 / JCM 13017 / BCRC 16820 / KCTC 9966 / NRRL B-24157 / PYR-1) (Mycobacterium vanbaalenii): ribBA, Riboflavin biosynthesis protein RibBA (A1T8K1; by sequence model)
- Neisseria meningitidis serogroup A / serotype 4A (strain DSM 15465 / Z2491): ribB, 3,4-dihydroxy-2-butanone 4-phosphate synthase (Q9JU97)
- Neisseria meningitidis serogroup B (strain ATCC BAA-335 / MC58): ribB, 3,4-dihydroxy-2-butanone 4-phosphate synthase (Q9JZ77)
- Nitratidesulfovibrio vulgaris (strain ATCC 29579 / DSM 644 / CCUG 34227 / NCIMB 8303 / VKM B-1760 / Hildenborough) (Desulfovibrio vulgaris): ribB, 3,4-dihydroxy-2-butanone 4-phosphate synthase (Q72B63; by sequence model)
- Nitratidesulfovibrio vulgaris (strain DP4) (Desulfovibrio vulgaris): ribB, 3,4-dihydroxy-2-butanone 4-phosphate synthase (A1VD83; by sequence model)
- Nocardia farcinica (strain IFM 10152): ribBA, Riboflavin biosynthesis protein RibBA (Q5YTP3; by sequence model)
- Oceanobacillus iheyensis (strain DSM 14371 / CIP 107618 / JCM 11309 / KCTC 3954 / HTE831): ribB, 3,4-dihydroxy-2-butanone 4-phosphate synthase (Q8CWF6; by sequence model)
- Oleidesulfovibrio alaskensis (strain ATCC BAA-1058 / DSM 17464 / G20) (Desulfovibrio alaskensis): ribB, 3,4-dihydroxy-2-butanone 4-phosphate synthase (Q313P5; by sequence model)
- Oryza sativa subsp. japonica (Rice): RIBA2, Probable bifunctional riboflavin biosynthesis protein RIBA 2, chloroplastic (Q0E079); RIBA1, Probable bifunctional riboflavin biosynthesis protein RIBA 1, chloroplastic (Q6Z234)
- Parabacteroides distasonis (strain ATCC 8503 / DSM 20701 / CIP 104284 / JCM 5825 / NCTC 11152): ribBA, Riboflavin biosynthesis protein RibBA (A6LHN0; by sequence model)
- Pasteurella multocida (strain Pm70): ribB, 3,4-dihydroxy-2-butanone 4-phosphate synthase (P57940; by sequence model)
- Pectobacterium atrosepticum (strain SCRI 1043 / ATCC BAA-672) (Erwinia carotovora subsp. atroseptica): ribB, 3,4-dihydroxy-2-butanone 4-phosphate synthase (Q6D8S3; by sequence model)
- Pectobacterium carotovorum subsp. carotovorum (strain PC1): ribB, 3,4-dihydroxy-2-butanone 4-phosphate synthase (C6D9P9; by sequence model)
- Pelobacter propionicus (strain DSM 2379 / NBRC 103807 / OttBd1): ribB, 3,4-dihydroxy-2-butanone 4-phosphate synthase (A1AKS6; by sequence model)
- Pelodictyon phaeoclathratiforme (strain DSM 5477 / BU-1): ribBA, Riboflavin biosynthesis protein RibBA (B4SE30; by sequence model)
- Phocaeicola vulgatus (strain ATCC 8482 / DSM 1447 / JCM 5826 / CCUG 4940 / NBRC 14291 / NCTC 11154) (Bacteroides vulgatus): ribBA, Riboflavin biosynthesis protein RibBA (A6KWQ7; by sequence model)
- Photobacterium leiognathi: ribB, 3,4-dihydroxy-2-butanone 4-phosphate synthase (Q02008)
- Photobacterium phosphoreum: ribB, 3,4-dihydroxy-2-butanone 4-phosphate synthase (P51962)
- Photobacterium profundum (strain SS9): ribB, 3,4-dihydroxy-2-butanone 4-phosphate synthase (Q6LIW0; by sequence model)
- Photorhabdus laumondii subsp. laumondii (strain DSM 15139 / CIP 105565 / TT01) (Photorhabdus luminescens subsp. laumondii): ribB, 3,4-dihydroxy-2-butanone 4-phosphate synthase (Q7N0C8; by sequence model)
- Porphyromonas gingivalis (strain ATCC 33277 / DSM 20709 / CIP 103683 / JCM 12257 / NCTC 11834 / 2561): ribBA, Riboflavin biosynthesis protein RibBA (B2RIG7; by sequence model)
- Porphyromonas gingivalis (strain ATCC BAA-308 / W83): ribBA, Riboflavin biosynthesis protein RibBA (Q7MWK9; by sequence model)
- Prosthecochloris aestuarii (strain DSM 271 / SK 413): ribBA, Riboflavin biosynthesis protein RibBA (B4S5Y8; by sequence model)
- Proteus mirabilis (strain HI4320): ribB, 3,4-dihydroxy-2-butanone 4-phosphate synthase (B4EW41; by sequence model)
- Pseudoalteromonas translucida (strain TAC 125): ribB, 3,4-dihydroxy-2-butanone 4-phosphate synthase (Q3IKS6; by sequence model)
- Pseudomonas aeruginosa (strain ATCC 15692 / DSM 22644 / CIP 104116 / JCM 14847 / LMG 12228 / 1C / PRS 101 / PAO1): ribB, 3,4-dihydroxy-2-butanone 4-phosphate synthase (Q9HWX4)
- Pseudomonas putida (strain ATCC 47054 / DSM 6125 / CFBP 8728 / NCIMB 11950 / KT2440): ribB, 3,4-dihydroxy-2-butanone 4-phosphate synthase (Q88QG4; by sequence model)
- Pseudomonas syringae pv. tomato (strain ATCC BAA-871 / DC3000): ribB, 3,4-dihydroxy-2-butanone 4-phosphate synthase (Q882G0)
- Ralstonia nicotianae (strain ATCC BAA-1114 / GMI1000) (Ralstonia solanacearum): ribB, 3,4-dihydroxy-2-butanone 4-phosphate synthase (Q8XQN1; by sequence model)
- Rhodococcus erythropolis (strain PR4 / NBRC 100887): ribBA, Riboflavin biosynthesis protein RibBA (C0ZZE5; by sequence model)
- Rhodococcus jostii (strain RHA1): ribBA, Riboflavin biosynthesis protein RibBA (Q0S0K2; by sequence model)
- Rhodospirillum rubrum (strain ATCC 11170 / ATH 1.1.1 / DSM 467 / LMG 4362 / NCIMB 8255 / S1): ribB, 3,4-dihydroxy-2-butanone 4-phosphate synthase (Q2RS98; by sequence model)
- Saccharomyces cerevisiae (strain ATCC 204508 / S288c) (Baker's yeast): RIB3, 3,4-dihydroxy-2-butanone 4-phosphate synthase (Q99258; curator inference; PMID:7559556)
- Salinispora arenicola (strain CNS-205): ribBA, Riboflavin biosynthesis protein RibBA (A8LY38; by sequence model)
- Salinispora tropica (strain ATCC BAA-916 / DSM 44818 / JCM 13857 / NBRC 105044 / CNB-440): ribBA, Riboflavin biosynthesis protein RibBA (A4X639; by sequence model)
- Salmonella agona (strain SL483): ribB, 3,4-dihydroxy-2-butanone 4-phosphate synthase (B5F690; by sequence model)
- Salmonella arizonae (strain ATCC BAA-731 / CDC346-86 / RSK2980): ribB, 3,4-dihydroxy-2-butanone 4-phosphate synthase (A9MPW6; by sequence model)
- Salmonella choleraesuis (strain SC-B67): ribB, 3,4-dihydroxy-2-butanone 4-phosphate synthase (Q57JR5; by sequence model)
- Salmonella dublin (strain CT_02021853): ribB, 3,4-dihydroxy-2-butanone 4-phosphate synthase (B5FHS9; by sequence model)
- Salmonella enteritidis PT4 (strain P125109): ribB, 3,4-dihydroxy-2-butanone 4-phosphate synthase (B5QZ31; by sequence model)
- Salmonella gallinarum (strain 287/91 / NCTC 13346): ribB, 3,4-dihydroxy-2-butanone 4-phosphate synthase (B5REF3; by sequence model)
- Salmonella heidelberg (strain SL476): ribB, 3,4-dihydroxy-2-butanone 4-phosphate synthase (B4TI45; by sequence model)
- Salmonella newport (strain SL254): ribB, 3,4-dihydroxy-2-butanone 4-phosphate synthase (B4T665; by sequence model)
- Salmonella paratyphi A (strain AKU_12601): ribB, 3,4-dihydroxy-2-butanone 4-phosphate synthase (B5BG06; by sequence model)
- Salmonella paratyphi A (strain ATCC 9150 / SARB42): ribB, 3,4-dihydroxy-2-butanone 4-phosphate synthase (Q5PMU5; by sequence model)
- Salmonella paratyphi B (strain ATCC BAA-1250 / SPB7): ribB, 3,4-dihydroxy-2-butanone 4-phosphate synthase (A9N5X2; by sequence model)
- Salmonella paratyphi C (strain RKS4594): ribB, 3,4-dihydroxy-2-butanone 4-phosphate synthase (C0PYW8; by sequence model)
- Salmonella schwarzengrund (strain CVM19633): ribB, 3,4-dihydroxy-2-butanone 4-phosphate synthase (B4TVS9; by sequence model)
- Salmonella typhi: ribB, 3,4-dihydroxy-2-butanone 4-phosphate synthase (P66033; by sequence model)
- Salmonella typhimurium (strain LT2 / SGSC1412 / ATCC 700720): ribB, 3,4-dihydroxy-2-butanone 4-phosphate synthase (P66032; by sequence model)
- Schizosaccharomyces pombe (strain 972 / ATCC 24843) (Fission yeast): SPBC23E6.06c, 3,4-dihydroxy-2-butanone 4-phosphate synthase (O60181)
- Serratia proteamaculans (strain 568): ribB, 3,4-dihydroxy-2-butanone 4-phosphate synthase (A8GJU0; by sequence model)
- Shewanella baltica (strain OS155 / ATCC BAA-1091): ribB, 3,4-dihydroxy-2-butanone 4-phosphate synthase (A3DAC1; by sequence model)
- Shewanella baltica (strain OS185): ribB, 3,4-dihydroxy-2-butanone 4-phosphate synthase (A6WHL6; by sequence model)
- Shewanella baltica (strain OS195): ribB, 3,4-dihydroxy-2-butanone 4-phosphate synthase (A9KVB7; by sequence model)
- Shewanella baltica (strain OS223): ribB, 3,4-dihydroxy-2-butanone 4-phosphate synthase (B8E3W7; by sequence model)
- Shewanella frigidimarina (strain NCIMB 400): ribB, 3,4-dihydroxy-2-butanone 4-phosphate synthase (Q07WC1; by sequence model)
- Shewanella halifaxensis (strain HAW-EB4): ribB, 3,4-dihydroxy-2-butanone 4-phosphate synthase (B0TMY9; by sequence model)
- Shewanella loihica (strain ATCC BAA-1088 / PV-4): ribB, 3,4-dihydroxy-2-butanone 4-phosphate synthase (A3Q8W5; by sequence model)
- Shewanella oneidensis (strain ATCC 700550 / JCM 31522 / CIP 106686 / LMG 19005 / NCIMB 14063 / MR-1): ribB, 3,4-dihydroxy-2-butanone 4-phosphate synthase (Q8EKF2; by sequence model)
- Shewanella pealeana (strain ATCC 700345 / ANG-SQ1): ribB, 3,4-dihydroxy-2-butanone 4-phosphate synthase (A8GYS3; by sequence model)
- Shewanella piezotolerans (strain WP3 / JCM 13877): ribB, 3,4-dihydroxy-2-butanone 4-phosphate synthase (B8CH19; by sequence model)
- Shewanella putrefaciens (strain CN-32 / ATCC BAA-453): ribB, 3,4-dihydroxy-2-butanone 4-phosphate synthase (A4Y1N7; by sequence model)
- Shewanella sediminis (strain HAW-EB3): ribB, 3,4-dihydroxy-2-butanone 4-phosphate synthase (A8G1K1; by sequence model)
- Shewanella sp. (strain ANA-3): ribB, 3,4-dihydroxy-2-butanone 4-phosphate synthase (A0KRF9; by sequence model)
- Shewanella sp. (strain MR-4): ribB, 3,4-dihydroxy-2-butanone 4-phosphate synthase (Q0HP01; by sequence model)
- Shewanella sp. (strain MR-7): ribB, 3,4-dihydroxy-2-butanone 4-phosphate synthase (Q0I0H0; by sequence model)
- Shewanella sp. (strain W3-18-1): ribB, 3,4-dihydroxy-2-butanone 4-phosphate synthase (A1RPZ7; by sequence model)
- Shewanella woodyi (strain ATCC 51908 / MS32): ribB, 3,4-dihydroxy-2-butanone 4-phosphate synthase (B1KNY2; by sequence model)
- Shigella boydii serotype 18 (strain CDC 3083-94 / BS512): ribB, 3,4-dihydroxy-2-butanone 4-phosphate synthase (B2U1F0; by sequence model)
- Shigella boydii serotype 4 (strain Sb227): ribB, 3,4-dihydroxy-2-butanone 4-phosphate synthase (Q31WZ1; by sequence model)
- Shigella dysenteriae serotype 1 (strain Sd197): ribB, 3,4-dihydroxy-2-butanone 4-phosphate synthase (Q32BS1; by sequence model)
- Shigella flexneri: ribB, 3,4-dihydroxy-2-butanone 4-phosphate synthase (P0A7J2; by sequence model)
- Shigella flexneri serotype 5b (strain 8401): ribB, 3,4-dihydroxy-2-butanone 4-phosphate synthase (Q0T0L7; by sequence model)
- Shigella sonnei (strain Ss046): ribB, 3,4-dihydroxy-2-butanone 4-phosphate synthase (Q3YXK0; by sequence model)
- Shouchella clausii (strain KSM-K16) (Alkalihalobacillus clausii): ribBA, Riboflavin biosynthesis protein RibBA (Q5WH08; by sequence model)
- Sodalis glossinidius (strain morsitans): ribB, 3,4-dihydroxy-2-butanone 4-phosphate synthase (Q2NWD7; by sequence model)
- Staphylococcus aureus (strain COL): ribBA, Riboflavin biosynthesis protein RibBA (Q5HF07; by sequence model)
- Staphylococcus aureus (strain MRSA252): ribBA, Riboflavin biosynthesis protein RibBA (Q6GFT5; by sequence model)
- Staphylococcus aureus (strain MSSA476): ribBA, Riboflavin biosynthesis protein RibBA (Q6G8G1; by sequence model)
- Staphylococcus aureus (strain MW2): ribBA, Riboflavin biosynthesis protein RibBA (Q8NW14; by sequence model)
- Staphylococcus aureus (strain Mu50 / ATCC 700699): ribBA, Riboflavin biosynthesis protein RibBA (Q99TA0; by sequence model)
- Staphylococcus aureus (strain N315): ribBA, Riboflavin biosynthesis protein RibBA (Q7A511; by sequence model)
- Staphylococcus epidermidis (strain ATCC 12228 / FDA PCI 1200): ribBA, Riboflavin biosynthesis protein RibBA (Q8CNU2; by sequence model)
- Staphylococcus epidermidis (strain ATCC 35984 / DSM 28319 / BCRC 17069 / CCUG 31568 / BM 3577 / RP62A): ribBA, Riboflavin biosynthesis protein RibBA (Q5HNE3; by sequence model)
- Staphylococcus haemolyticus (strain JCSC1435): ribBA, Riboflavin biosynthesis protein RibBA (Q4L7B1; by sequence model)
- Staphylococcus saprophyticus subsp. saprophyticus (strain ATCC 15305 / DSM 20229 / NCIMB 8711 / NCTC 7292 / S-41): ribBA, Riboflavin biosynthesis protein RibBA (Q49YJ7; by sequence model)
- Sulfurospirillum multivorans (Dehalospirillum multivorans): ribB, 3,4-dihydroxy-2-butanone 4-phosphate synthase (O68249)
- Synechocystis sp. (strain ATCC 27184 / PCC 6803 / Kazusa): ribBA, Riboflavin biosynthesis protein RibBA (P74104)
- Syntrophomonas wolfei subsp. wolfei (strain DSM 2245B / Goettingen): ribBA, Riboflavin biosynthesis protein RibBA (Q0AXM5; by sequence model)
- Syntrophotalea carbinolica (strain DSM 2380 / NBRC 103641 / GraBd1) (Pelobacter carbinolicus): ribB, 3,4-dihydroxy-2-butanone 4-phosphate synthase (Q3A668; by sequence model)
- Thermoanaerobacter pseudethanolicus (strain ATCC 33223 / 39E) (Clostridium thermohydrosulfuricum): ribBA, Riboflavin biosynthesis protein RibBA (B0KAI2; by sequence model)
- Thermoanaerobacter sp. (strain X514): ribBA, Riboflavin biosynthesis protein RibBA (B0K0Y9; by sequence model)
- Thermotoga maritima (strain ATCC 43589 / DSM 3109 / JCM 10099 / NBRC 100826 / MSB8): ribBA, Riboflavin biosynthesis protein RibBA (Q9X2E6; by sequence model)
- Tolumonas auensis (strain DSM 9187 / NBRC 110442 / TA 4): ribB, 3,4-dihydroxy-2-butanone 4-phosphate synthase (C4LDD2; by sequence model)
- Vibrio atlanticus (strain LGP32) (Vibrio splendidus (strain Mel32)): ribB, 3,4-dihydroxy-2-butanone 4-phosphate synthase (B7VT10; by sequence model)
- Vibrio cholerae serotype O1 (strain ATCC 39315 / El Tor Inaba N16961): ribB, 3,4-dihydroxy-2-butanone 4-phosphate synthase (Q9KKP2; by sequence model)
- Vibrio cholerae serotype O1 (strain ATCC 39541 / Classical Ogawa 395 / O395): ribB, 3,4-dihydroxy-2-butanone 4-phosphate synthase (A5F159; by sequence model)
- Vibrio cholerae serotype O1 (strain M66-2): ribB, 3,4-dihydroxy-2-butanone 4-phosphate synthase (C3LWX2; by sequence model)
- Vibrio harveyi (Beneckea harveyi): ribB, 3,4-dihydroxy-2-butanone 4-phosphate synthase (P16448; by sequence model)
- Vibrio parahaemolyticus serotype O3:K6 (strain RIMD 2210633): ribB, 3,4-dihydroxy-2-butanone 4-phosphate synthase (Q87GR5; by sequence model)
- Vibrio vulnificus (strain CMCP6): ribB, 3,4-dihydroxy-2-butanone 4-phosphate synthase (Q8D485; by sequence model)
- Vibrio vulnificus (strain YJ016): ribB, 3,4-dihydroxy-2-butanone 4-phosphate synthase (Q7MFR0; by sequence model)
- Wigglesworthia glossinidia brevipalpis: ribB, 3,4-dihydroxy-2-butanone 4-phosphate synthase (Q8D2W5; by sequence model)
- Wolinella succinogenes (strain ATCC 29543 / DSM 1740 / CCUG 13145 / JCM 31913 / LMG 7466 / NCTC 11488 / FDC 602W) (Vibrio succinogenes): ribB, 3,4-dihydroxy-2-butanone 4-phosphate synthase (Q7M936)
- Yersinia enterocolitica serotype O:8 / biotype 1B (strain NCTC 13174 / 8081): ribB, 3,4-dihydroxy-2-butanone 4-phosphate synthase (A1JQV2; by sequence model)
- Yersinia pestis: ribB, 3,4-dihydroxy-2-butanone 4-phosphate synthase (Q8ZI56; by sequence model)
- Yersinia pestis (strain Pestoides F): ribB, 3,4-dihydroxy-2-butanone 4-phosphate synthase (A4THU2; by sequence model)
- Yersinia pestis bv. Antiqua (strain Angola): ribB, 3,4-dihydroxy-2-butanone 4-phosphate synthase (A9R7D2; by sequence model)
- Yersinia pestis bv. Antiqua (strain Antiqua): ribB, 3,4-dihydroxy-2-butanone 4-phosphate synthase (Q1C377; by sequence model)
- Yersinia pestis bv. Antiqua (strain Nepal516): ribB, 3,4-dihydroxy-2-butanone 4-phosphate synthase (Q1CMD1; by sequence model)
- Yersinia pseudotuberculosis serotype I (strain IP32953): ribB, 3,4-dihydroxy-2-butanone 4-phosphate synthase (Q665V6; by sequence model)
- Yersinia pseudotuberculosis serotype IB (strain PB1/+): ribB, 3,4-dihydroxy-2-butanone 4-phosphate synthase (B2K2H0; by sequence model)
- Yersinia pseudotuberculosis serotype O:1b (strain IP 31758): ribB, 3,4-dihydroxy-2-butanone 4-phosphate synthase (A7FE82; by sequence model)
- Yersinia pseudotuberculosis serotype O:3 (strain YPIII): ribB, 3,4-dihydroxy-2-butanone 4-phosphate synthase (B1JM30; by sequence model)

Literature: PMID:12200440, PMID:2246238, PMID:11342130, PMID:12904291, PMID:15328619, PMID:11687623, PMID:15213409, PMID:11827524
